CPD-18266 (cpd36080) in ModelSEED biochemistry

formula C29H35N2O14PRS, charge -2; SMILES *[NH2+][C@@H](COP(=O)([O-])OCC(C)(C)[C@@H](O)C(=O)NCCC(=O)NCCSC(=O)c1c(O)cc(O)cc1CC(=O)CC(=O)c1c(C)cc(O)cc1O)C(*)=O

Synonyms: a 2-[4-(2,4-dihydroxy-6-methylphenyl)-2,4-dioxobutyl]-4,6-dihydroxybenzoyl-ACP; a 2-[4-(2,4-dihydroxy-6-methylphenyl)-2,4-dioxobutyl]-4,6-dihydroxybenzoyl-[acp]

MetaCyc CPD-18266

Formed in:
- CPD-18209 <=> 2 H2O + CPD-18266 (rxn42562)
Consumed in:
- H+ + CPD-18266 <=> ACP + SMA93 (rxn47496)